NAD(+) biosynthesis in Helicobacter pylori (strain J99 / ATCC 700824) (Campylobacter pylori J99)

Class: Cofactor biosynthesis

Sub-pathway: quinolinate from iminoaspartate
Step 1 of 1: Quinolinate synthase, gene nadA (jhp_1274), UniProt Q9ZJN1, EC 2.5.1.72
  iminosuccinate + dihydroxyacetone phosphate => quinolinate + phosphate + 2 H2O + H(+) [RHEA:25888]
  Cofactors: [4Fe-4S] cluster
  Location: Cytoplasm
  Function: Catalyzes the condensation of iminoaspartate with dihydroxyacetone phosphate to form quinolinate.
  Evidence for the pathway: by sequence model

Sub-pathway: nicotinate D-ribonucleotide from quinolinate
Step 1 of 1: Probable nicotinate-nucleotide pyrophosphorylase [carboxylating], gene nadC (jhp_1273), UniProt Q9ZJN2, EC 2.4.2.19
  nicotinate beta-D-ribonucleotide + CO2 + diphosphate = quinolinate + 5-phospho-alpha-D-ribose 1-diphosphate + 2 H(+) [RHEA:12733]

Sub-pathway: deamido-NAD(+) from nicotinate D-ribonucleotide
Step 1 of 1: Probable nicotinate-nucleotide adenylyltransferase, gene nadD (jhp_1256), UniProt Q9ZJP8, EC 2.7.7.18
  nicotinate beta-D-ribonucleotide + ATP + H(+) = deamido-NAD(+) + diphosphate [RHEA:22860]
  Function: Catalyzes the reversible adenylation of nicotinate mononucleotide (NaMN) to nicotinic acid adenine dinucleotide (NaAD).

Sub-pathway: NAD(+) from deamido-NAD(+) (ammonia route)
Step 1 of 1: NH(3)-dependent NAD(+) synthetase, gene nadE (jhp_0312), UniProt Q9ZMB0, EC 6.3.1.5
  deamido-NAD(+) + NH4(+) + ATP = AMP + diphosphate + NAD(+) + H(+) [RHEA:21188]
  Function: Catalyzes the ATP-dependent amidation of deamido-NAD to form NAD. Uses ammonia as a nitrogen source.
  Evidence for the pathway: by sequence model
